# 1alpha-Hydroxytestosterone
KEGG compound C21296

[Properties]
- Formula: C19H28O3
- Exact mass: 304.2038
- Mol weight: 304.42

[Reactions]
- Testosterone + Reduced ferredoxin + Oxygen + H+ <=> 1alpha-Hydroxytestosterone + H2O + Oxidized ferredoxin (R11349, EC 1.14.15.19)

[Cross-references]
- PubChem: 318172276
- ChEBI: 132358
